SEC22 (SGD:S000004258)
Organism: Saccharomyces cerevisiae S288C
Type: Gene Ontology causal activity model

Annotated activities:
- SEC22 has SNAP receptor activity; input USE1 [physical interaction: PMID 12853481]
- SEC22 has SNAP receptor activity [direct assay: PMID 11001058]
- SEC22 acts in vesicle fusion with Golgi apparatus [mutant phenotype: PMID 12221135]
- SEC22 acts in retrograde vesicle-mediated transport, Golgi to endoplasmic reticulum [mutant phenotype: PMID 9813082]
- SEC22 acts in vesicle fusion [direct assay: PMID 11001046]
- SEC22 acts in endoplasmic reticulum to Golgi vesicle-mediated transport [mutant phenotype: PMID 12221135]
Other statements:
- SEC22 (located in ER to Golgi transport vesicle membrane) [direct assay: PMID 8500167]
- SEC22 (located in Golgi apparatus) [direct assay: PMID 9580559]
- SEC22 (located in endoplasmic reticulum) [high throughput direct assay: PMID 26928762]
- SEC22 (located in membrane) [direct assay: PMID 1903839]
- SEC22 (part of SNARE complex) [direct assay: PMID 11001058]